Possible Homo sapiens genes, matched automatically to the figure's text: AKR1C3, HSD17B3, CYP19A1, SRD5A1, AKR1C1, AKR1C2, MT-CO2, CYP7B1

Caption: Estrogen signaling pathway within the prostate. ERα activation occurs upon binding of high‐affinity ligand 17β‐estradiol. ERβ activation occurs upon binding of high‐affinity ligand 3β‐diol. AKR1C1 and CYP7B1 are integral in the metabolism of 3β‐diol from DHT. COX2 inhibits ERβ activation through the production of reactive oxygen species. Androgens are depicted in blue; estrogens are depicted in red
Paper: Estrogen regulation in the prostate underlies racial disparity in men with benign prostatic hyperplasia. Teresa T Liu, et al. J Pathol. 2025 Nov 29;268(2). PMC12805628, F1
Pathway figure: Estrogen signaling pathway within the prostate
